homoserine kinase (EC 2.7.1.39): catalytic mechanism

Homoserine kinase (HSK) belongs to a large superfamily of GHMP kinases. It catalyses the phosphorylation of L-homoserine to O-phospho-L-homoserine, the first reaction after the branching-point to methionine in the bacterial threonine biosynthetic pathway. Mevalonate kinase, Galactokinase and Phosphomevalonate kinase are also members of the GHMP kinase superfamily but have a different mechanism proposed involving an aspartate acting as an initiating general base. HSK lacks this catalytic aspartate so is proposed to proceed with direct phosphorylation.
Reference protein: Homoserine kinase, thrB (Q58504) of Methanocaldococcus jannaschii (strain ATCC 43067 / DSM 2661 / JAL-1 / JCM 10045 / NBRC 100440) (Methanococcus jannaschii)
Reaction: ATP(4-) (CHEBI:30616) + L-homoserine zwitterion (CHEBI:57476) => O-phosphonato-L-homoserine(2-) (CHEBI:57590) + ADP(3-) (CHEBI:456216) + hydron (CHEBI:15378)

Catalytic residues:
- Thr179 (Thr183 in PDB 1fwk chain C, CATH 3.30.70.890): electrostatic stabiliser, polar interaction
- Glu126 (Glu130 in PDB 1fwk chain C, CATH 3.30.230.10): metal ligand

Mechanism proposal 1 (rating 3 of 3): A transition state stabilisation mechanism which does not involved a catalytic base is the currently accepted proposal for HSK. Substrate binding induces conformational changes at the active site to promote the catalysis and transition state stabilisation. Mg2+ ion coordinates with the beta and gamma-phosphate of ATP and also Glu126. It activates the gamma-phosphate to deprotonate the delta-OH group of Hse and hence mediating the direct attack of the delta-OH group on the gamma-phosphate of ATP. The transition state is stabilised by Mg2+ ion and Thr179, which interacts with the beta-phosphate.
Step 1. Direct nucleophilic attack by homoserine's hydroxyl group on the gamma phosphate on ATP. Proton transfer from hydroxyl to gamma phosphate O atom.
Chemical components: overall reactant used, proton transfer, overall product formed, bimolecular nucleophilic substitution
References: Structural Basis for the Catalysis and Substrate Specificity of Homoserine Kinase† (PMID:11535056); Role of Arg228 in the phosphorylation of galactokinase: the mechanism of GHMP kinases by quantum mechanics/molecular mechanics studies. (PMID:23786354); Structure and mechanism of homoserine kinase: prototype for the GHMP kinase superfamily. (PMID:11188689)
